TLR4 signaling pathway: TLR4 is localized on cell surface for ligand recognition and activates both MyD88-dependent pathway and TRIF-dependent pathway
Toll-like receptor and its roles in myocardial ischemic/reperfusion injury. Yu Fang, et al. Med Sci Monit. 2011;17(4):RA100-RA109. PMC3539509, F2

TLR4 signaling pathway: TLR4 is localized on cell surface for ligand recognition and activates both MyD88-dependent pathway and TRIF-dependent pathway. In MyD88-dependent pathway, TLR4 recruits MAL to link TIR domain of TLR4 with MyD88. MyD88 recruits the IRAK family of proteins and TRAF6. TRAF6 activates TAK1. The activated TAK1 not only activates the IKK complex activating NF-κB, also activates the MAPKs. In TRIF-dependent pathway, TLR4 recruits. TRAM to link TIR domain of TLR4 with TRIF. TRIF interacts with RIP1 and TRAF6, which could activate NF-κB and MAPKs; TRIF interacts with TRAF3 and activates TRAF3/IKKɛ which activates IRF3 and IRF7.

Possible Homo sapiens genes, matched automatically to the figure's text: TLR4, MAL, MYD88, IRAK4, TAB2, TAB1, TRAF3, IRAK1, TRAF6, TBK1, IRF7, IRF3
Possible Mus musculus genes, matched automatically to the figure's text: Tlr4, Mal, Myd88, Irak4, Tab2, Tab1, Traf3, Irak1, Traf6, Tbk1, Irf7, Irf3
